Outer dynein arm-docking complex
Homo sapiens, CORUM

Functions: cilium movement; motile cilium
Disease: Mutations in the four subunits of this complex cause primary ciliary dyskinesia (PMID:27486780).
Cell line: HEK293 cells
Purification: coimmunoprecipitation; fluorescence technology
Reference: PMID 27486780

Subunits (4):
- ODAD1 (outer dynein arm docking complex subunit 1): Outer dynein arm-docking complex subunit 1
- ODAD2 (outer dynein arm docking complex subunit 2): Outer dynein arm-docking complex subunit 2
- ODAD3 (outer dynein arm docking complex subunit 3): Outer dynein arm-docking complex subunit 3
- ODAD4 (outer dynein arm docking complex subunit 4): Outer dynein arm-docking complex subunit 4
